Fabry Disease
Source: PathBank, through Pathway Commons. Organism: Homo sapiens.
These relations were computed from reaction records, so a cited paper may support only one of the underlying steps.

Relations between its molecules:
- ACER3 catalyses a step that precedes the step catalysed by KDSR, SPHK2.
- ARSA catalyses a step that precedes the step catalysed by GALC [PMID 235289, 239890, 1352993, 1670590, 1678251, 2562955 and 11 more].
- DEGS2 catalyses a step that precedes the step catalysed by ACER1, SGPP2, UGCG, UGT8.
- ENPP7 catalyses a step that precedes the step catalysed by SGMS1 [PMID 17449912].
- GLA catalyses a step that precedes the step catalysed by GALC [PMID 39940, 2717620, 3014515, 7504405, 7852280, 8281145 and 7 more].
- SGMS1 catalyses a step that precedes the step catalysed by ENPP7 [PMID 17449912].
- Each of PC(15:0/18:2(9Z,12Z)), Lecithin is consumed under control of SGMS1.
- Digalactosylceramide is consumed under control of GAL3ST1 [PMID 9030544]; GLA.
- Lecithin is consumed under control of SGMS1 [PMID 15271800].
- UDP-D-glucose is consumed under control of B4GALT6, UGCG.
- Each of Galactosylceramide (d18:1/18:0), Cerebroside is consumed under control of GAL3ST1, GALC, NEU3.
- UDP-D-glucose is consumed under control of B4GALT6; UGCG [PMID 15271800].
- Each of palmitoyl-CoA, L-serine is consumed under control of SPTLC1, SPTLC2.
- Each of sphingosine, phosphate(3-), N-octadecanoylsphingosine 1-phosphate is consumed under control of PLPP1.
- sphinganine is consumed under control of KDSR, SPHK2.
- ADP is consumed under control of SGPP2, SPHK2.
- sphinganine 1-phosphate is consumed under control of PLPP1, SGPL1, SGPP2.
- sphingomyelin d18:1 is consumed under control of ENPP7 [PMID 9520418, 10823942, 12566438, 12885774, 15458386].
- 3'-phospho-5'-adenylyl sulfate is consumed under control of GAL3ST1.
- N-acylsphinganine is consumed under control of ACER3, DEGS2.
- sphingosine 1-phosphate is consumed under control of SGPL1 [PMID 14570870]; SGPP2; SPHK2 [PMID 12531554, 12815058, 16520486, 16584625, 16996023].
- N-octadecanoylsphingosine is consumed under control of ACER1, CERK, SGMS1, SGPP2, UGCG, UGT8.
- beta-D-glucosyl-N-octadecanoylsphingosine is consumed under control of B4GALT6, GBA1.
- beta-D-galactosyl-(1->4)-beta-D-glucosyl-(1<->1)-N-octadecanoylsphingosine is consumed under control of GLB1.
- Each of PC(15:0/18:2(9Z,12Z)), Lecithin is used to produce 3-O-beta-D-galactopyranosyl-sn-glycerol, sphingomyelin d18:1.
- Digalactosylceramide is used to produce Cerebroside, Galactosylceramide (d18:1/18:0), adenosine 3',5'-bismonophosphate, alpha-D-galactose.
- UDP-D-glucose is used to produce UDP, beta-D-galactosyl-(1->4)-beta-D-glucosyl-(1<->1)-N-octadecanoylsphingosine, beta-D-glucosyl-N-octadecanoylsphingosine.
- Each of Galactosylceramide (d18:1/18:0), Cerebroside is used to produce N-octadecanoylsphingosine, adenosine 3',5'-bismonophosphate.
- Each of palmitoyl-CoA, L-serine is used to produce 3-dehydrosphinganine.
- sphingosine is used to produce sphingosine 1-phosphate [PMID 8413613, 10463951, 12531554, 16520486, 16584625, 16996023].
- sphinganine is used to produce 3-dehydrosphinganine, sphinganine 1-phosphate.
- ADP is used to produce ATP, sphinganine, sphingosine.
- sphinganine 1-phosphate is used to produce ATP, O-phosphoethanolamine, hexadecanal, sphinganine.
- sphingomyelin d18:1 is used to produce phosphocholine [PMID 16517606, 31495489]; N-octadecanoylsphingosine.
- 3'-phospho-5'-adenylyl sulfate is used to produce adenosine 3',5'-bismonophosphate.
- phosphate(3-) is used to produce sphingosine 1-phosphate.
- N-acylsphinganine is used to produce N-octadecanoylsphingosine, sphinganine.
- sphingosine 1-phosphate is used to produce ATP, hexadecanal; sphingosine [PMID 12531554, 12815058, 16520486, 16584625, 16996023]; O-phosphoethanolamine [PMID 14570870].
- N-octadecanoylsphingosine is used to produce 3-O-beta-D-galactopyranosyl-sn-glycerol, Cerebroside, Galactosylceramide (d18:1/18:0), N-octadecanoylsphingosine 1-phosphate, UDP, beta-D-glucosyl-N-octadecanoylsphingosine, sphingomyelin d18:1, sphingosine.
- N-octadecanoylsphingosine 1-phosphate is used to produce N-octadecanoylsphingosine.
- beta-D-glucosyl-N-octadecanoylsphingosine is used to produce D-glucopyranose, N-octadecanoylsphingosine, UDP, beta-D-galactosyl-(1->4)-beta-D-glucosyl-(1<->1)-N-octadecanoylsphingosine.
- beta-D-galactosyl-(1->4)-beta-D-glucosyl-(1<->1)-N-octadecanoylsphingosine is used to produce beta-D-glucosyl-N-octadecanoylsphingosine.
- ACER1 controls production of sphingosine.
- ACER3 controls production of sphinganine.
- ARSA controls production of Cerebroside, Galactosylceramide (d18:1/18:0); sulfate [PMID 235289, 239890, 1352993, 1670590, 1678251, 2562955 and 6 more].
- B4GALT6 controls production of UDP, beta-D-galactosyl-(1->4)-beta-D-glucosyl-(1<->1)-N-octadecanoylsphingosine.
- CERK controls production of N-octadecanoylsphingosine 1-phosphate.
- Each of DEGS2, GALC controls production of N-octadecanoylsphingosine.
- ENPP7 controls production of N-octadecanoylsphingosine, phosphocholine.
- GAL3ST1 controls production of adenosine 3',5'-bismonophosphate.
- GBA1 controls production of D-glucopyranose [PMID 11933202, 12667141, 15982918]; N-octadecanoylsphingosine.
- GLA controls production of Cerebroside, Galactosylceramide (d18:1/18:0); alpha-D-galactose [PMID 39940, 3014515, 7504405, 8370580, 8804427, 12471562 and 2 more].
- GLB1 controls production of beta-D-glucosyl-N-octadecanoylsphingosine.
- Each of KDSR, SPTLC1, SPTLC2 controls production of 3-dehydrosphinganine.
- PLPP1 controls production of N-octadecanoylsphingosine, sphinganine, sphingosine 1-phosphate.
- SGMS1 controls production of 3-O-beta-D-galactopyranosyl-sn-glycerol, sphingomyelin d18:1.
- SGPL1 controls production of O-phosphoethanolamine, hexadecanal [PMID 11018465, 14570870, 18558101, 30090628, 30635364].
- SGPP2 controls production of ATP, N-octadecanoylsphingosine 1-phosphate, sphinganine, sphingosine.
- SPHK2 controls production of ATP, sphinganine 1-phosphate; sphingosine [PMID 12531554, 12815058, 16520486, 16584625, 16996023].
- UGCG controls production of UDP, beta-D-glucosyl-N-octadecanoylsphingosine.
- UGT8 controls production of Cerebroside, Galactosylceramide (d18:1/18:0).
- Each of PC(15:0/18:2(9Z,12Z)), Lecithin reacts with N-octadecanoylsphingosine.
- Each of Digalactosylceramide, Galactosylceramide (d18:1/18:0), Cerebroside reacts with 3'-phospho-5'-adenylyl sulfate.
- UDP-D-glucose reacts with N-octadecanoylsphingosine, beta-D-glucosyl-N-octadecanoylsphingosine.
- palmitoyl-CoA reacts with L-serine.
- sphingosine reacts with phosphate(3-).
- ADP reacts with sphinganine 1-phosphate, sphingosine 1-phosphate.
- Found in complexes with one another: SPTLC1, SPTLC2 [PMID 14681455, 17023427, 17331073, 19416851, 33558761].

Genes (23): ACER1, ACER3, ARSA, B4GALT6, CERK, DEGS2, ENPP7, GAL3ST1, GALC, GBA1, GLA, GLB1, KDSR, NEU3, PLPP1, SGMS1, SGPL1, SGPP2, SPHK2, SPTLC1, SPTLC2, UGCG, UGT8
Small molecules (32): 3'-phospho-5'-adenylyl sulfate; 3-O-beta-D-galactopyranosyl-sn-glycerol; 3-dehydrosphinganine; ADP; ATP; Cerebroside; D-glucopyranose; Digalactosylceramide; Galactosylceramide (d18:1/18:0); L-serine; Lecithin; N-acylsphinganine; N-octadecanoylsphingosine; N-octadecanoylsphingosine 1-phosphate; O-phosphoethanolamine; PC(15:0/18:2(9Z,12Z)); UDP; UDP-D-glucose; adenosine 3',5'-bismonophosphate; alpha-D-galactose; beta-D-galactosyl-(1->4)-beta-D-glucosyl-(1<->1)-N-octadecanoylsphingosine; beta-D-glucosyl-N-octadecanoylsphingosine; hexadecanal; palmitoyl-CoA; phosphate(3-); phosphocholine; sphinganine; sphinganine 1-phosphate; sphingomyelin d18:1; sphingosine; sphingosine 1-phosphate; sulfate